Data on one enzyme class from the literature (BRENDA) (part 3 of 4)
Reaction: ATP + (R)-pantoate + beta-Alanine = AMP + diphosphate + (R)-pantothenate

IC50:
- 0.00009 mM for 5-tert-butyl-N-[1-[(naphthalen-2-yl)methyl]-1H-pyrazol-4-yl]-4,5,6,7-tetrahydro-1,2-benzoxazole-3-carboxamide (pH and temperature not specified in the publication); Mycobacterium tuberculosis [Suresh 2020]
- 0.00052 mM for N-(4-bromophenyl)-2-methylbenzo[d]imidazo[2,1-b]thiazole-3-carboxamide (pH 7.8, 37°C, recombinant enzyme); Mycobacterium tuberculosis [Samala 2016]
- 0.00053 mM for 2-methyl-N'-(4-phenoxybenzoyl)benzo[d]imidazo[2,1-b]thiazole-3-carbohydrazide (pH 7.8, 37°C, recombinant enzyme); Mycobacterium tuberculosis [Samala 2016]
- 0.00053 mM for 2-methyl-N'-(4-phenoxybenzoyl)imidazo[2,1-b][1,3]benzothiazole-3-carbohydrazide (pH and temperature not specified in the publication); Mycobacterium tuberculosis [Suresh 2020]
- 0.00058 mM for N'-benzylidene-6-methylimidazo[2,1-b]thiazole-5-carbohydrazide (pH 7.8, 37°C, recombinant enzyme); Mycobacterium tuberculosis [Samala 2016]
- 0.00064 mM for N'-(1-naphthoyl)-6-methylimidazo[2,1-b]thiazole-5-carbohydrazide (pH 7.8, 37°C, recombinant enzyme); Mycobacterium tuberculosis [Samala 2016]
- 0.00067 mM for 6-methyl-N'-(4-(trifluoromethyl)benzylidene)imidazo[2,1-b]thiazole-5-carbohydrazide (pH 7.8, 37°C, recombinant enzyme); Mycobacterium tuberculosis [Samala 2016]
- 0.00069 mM for N-(4-bromophenyl)-6-methylimidazo[2,1-b]thiazole-5-carboxamide (pH 7.8, 37°C, recombinant enzyme); Mycobacterium tuberculosis [Samala 2016]
- 0.00074 mM for 6-methyl-N-phenylimidazo[2,1-b]thiazole-5-carboxamide (pH 7.8, 37°C, recombinant enzyme); Mycobacterium tuberculosis [Samala 2016]
- 0.00084 mM for N-benzyl-2-methylbenzo[d]imidazo[2,1-b]thiazole-3-carboxamide (pH 7.8, 37°C, recombinant enzyme); Mycobacterium tuberculosis [Samala 2016]
- 0.00101 mM for hydroxy[4-[(1-[[1-(4-methoxyphenyl)-1H-1,2,3-triazol-4-yl]methyl]-3-phenyl-1,4,6,7-tetrahydro-5H-pyrazolo[4,3-c]pyridine-5-carbonyl)amino]phenyl]oxoammonium (pH and temperature not specified in the publication); Mycobacterium tuberculosis [Suresh 2020]
- 0.00102 mM for N'-(4-bromobenzylidene)-2-methylbenzo[d]imidazo[2,1-b]thiazole-3-carbohydrazide (pH 7.8, 37°C, recombinant enzyme); Mycobacterium tuberculosis [Samala 2016]
- 0.00102 mM for N-cyclohexyl-2-methylbenzo[d]imidazo[2,1-b]thiazole-3-carboxamide (pH 7.8, 37°C, recombinant enzyme); Mycobacterium tuberculosis [Samala 2016]
- 0.00103 mM for 2-methyl-N-phenylbenzo[d]imidazo[2,1-b]thiazole-3-carboxamide (pH 7.8, 37°C, recombinant enzyme); Mycobacterium tuberculosis [Samala 2016]
- 0.00106 mM for N-benzyl-6-methylimidazo[2,1-b]thiazole-5-carboxamide (pH 7.8, 37°C, recombinant enzyme); Mycobacterium tuberculosis [Samala 2016]
- 0.0011 mM for N'-benzoyl-2-methylbenzo[d]imidazo[2,1-b]thiazole-3-carbohydrazide (pH 7.8, 37°C, recombinant enzyme); Mycobacterium tuberculosis [Samala 2016]
- 0.00112 mM for N'-(3-[(5Z)-5-[(2H-1,3-benzodioxol-5-yl)methylidene]-2,4-dioxo-1,3-thiazolidin-3-yl]propanoyl)pyridine-3-carbohydrazide (pH and temperature not specified in the publication); Mycobacterium tuberculosis [Suresh 2020]
- 0.0012 mM for (Z)-N'-(3-(5-(benzo[d][1,3]dioxol-5-ylmethylene)-4-oxo-2-thioxothiazolidin-3-yl)propanoyl)nicotinohydrazide (pH 7.8, 37°C); Mycobacterium tuberculosis [Devi 2014]
- 0.0012 mM for N'-(4-bromobenzylidene)-6-methylimidazo[2,1-b]thiazole-5-carbohydrazide (pH 7.8, 37°C, recombinant enzyme); Mycobacterium tuberculosis [Samala 2016]
- 0.00123 mM for 6-methyl-N'-(4-phenoxybenzoyl)imidazo[2,1-b]thiazole-5-carbohydrazide (pH 7.8, 37°C, recombinant enzyme); Mycobacterium tuberculosis [Samala 2016]
- 0.00139 mM for N'-(1-naphthoyl)-2-methylbenzo[d]imidazo[2,1-b]thiazole-3-carbohydrazide (pH 7.8, 37°C, recombinant enzyme); Mycobacterium tuberculosis [Samala 2016]
- 0.00146 mM for N'-(4-(dimethylamino)benzylidene)-2-methylbenzo[d]imidazo[2,1-b]thiazole-3-carbohydrazide (pH 7.8, 37°C, recombinant enzyme); Mycobacterium tuberculosis [Samala 2016]
- 0.0019 mM for N'-(1-naphthoyl)-2-methylimidazo[1,2-a]pyridine-3-carbohydrazide (pH 7.8, 37°C, recombinant enzyme); Mycobacterium tuberculosis [Samala 2014b]
- 0.0019 mM for N'-[hydroxy(naphthalen-1-yl)methyl]-2-methylimidazo[1,2-a]pyridine-3-carbohydrazide (pH and temperature not specified in the publication); Mycobacterium tuberculosis [Suresh 2020]
- 0.00199 mM for N-cyclohexyl-2-methylimidazo[1,2-a]pyridine-3-carboxamide (pH 7.8, 37°C, recombinant enzyme); Mycobacterium tuberculosis [Samala 2014b]
- 0.002 mM for N-cyclohexyl-6-methylimidazo[2,1-b]thiazole-5-carboxamide (pH 7.8, 37°C, recombinant enzyme); Mycobacterium tuberculosis [Samala 2016]
- 0.00207 mM for 2-methyl-N'-(3,4,5-trimethoxybenzylidene)benzo[d]imidazo[2,1-b]thiazole-3-carbohydrazide (pH 7.8, 37°C, recombinant enzyme); Mycobacterium tuberculosis [Samala 2016]
- 0.0021 mM for N-(4-ethoxyphenyl)-2-methylbenzo[d]imidazo[2,1-b]thiazole-3-carboxamide (pH 7.8, 37°C, recombinant enzyme); Mycobacterium tuberculosis [Samala 2016]
- 0.00215 mM for N'-benzylidene-2-methylbenzo[d]imidazo[2,1-b]thiazole-3-carbohydrazide (pH 7.8, 37°C, recombinant enzyme); Mycobacterium tuberculosis [Samala 2016]
- 0.00218 mM for N1-[(furan-2-yl)methyl]-N2-([3-[(3-[[(furan-3-yl)methyl]amino]-2,3-dioxopropyl)amino]phenyl]methyl)ethanediamide (pH and temperature not specified in the publication); Mycobacterium tuberculosis [Suresh 2020]
- 0.00228 mM for N-[2-(4-fluorobenzamido)benzoyl]tryptophan (pH and temperature not specified in the publication); Mycobacterium tuberculosis [Suresh 2020]
- 0.00228 mM for N-[3-(4-fluorobenzamido)benzoyl]tryptophan (pH 7.8, 37°C, recombinant enzyme); Mycobacterium tuberculosis [Devi 2015]
- 0.0025 mM for N'-(4-(dimethylamino)benzylidene)-6-methylimidazo[2,1-b]thiazole-5-carbohydrazide (pH 7.8, 37°C, recombinant enzyme); Mycobacterium tuberculosis [Samala 2016]
- 0.0026 mM for N-(4-chlorophenyl)-2-methylimidazo[1,2-a]pyridine-3-carboxamide (pH 7.8, 37°C, recombinant enzyme); Mycobacterium tuberculosis [Samala 2014b]
- 0.00274 mM for N-benzyl-2-methylimidazo[1,2-a]pyridine-3-carboxamide (pH 7.8, 37°C, recombinant enzyme); Mycobacterium tuberculosis [Samala 2014b]
- 0.00281 mM for N-(furan-2-ylmethyl)-2-methylimidazo[1,2-a]pyridine-3-carboxamide (pH 7.8, 37°C, recombinant enzyme); Mycobacterium tuberculosis [Samala 2014b]
- 0.00288 mM for N-[3-(3-nitrobenzamido)benzoyl]tryptophan (pH 7.8, 37°C, recombinant enzyme); Mycobacterium tuberculosis [Devi 2015]
- 0.00291 mM for N'-(cyclohexanecarbonyl)-2-methylbenzo[d]imidazo[2,1-b]thiazole-3-carbohydrazide (pH 7.8, 37°C, recombinant enzyme); Mycobacterium tuberculosis [Samala 2016]
- 0.00335 mM for 2-methyl-N'-(4-methylbenzoyl)imidazo[1,2-a]pyridine-3-carbohydrazide (pH 7.8, 37°C, recombinant enzyme); Mycobacterium tuberculosis [Samala 2014b]
- 0.00354 mM for N'-benzoyl-2-methylimidazo[1,2-a]pyridine-3-carbohydrazide (pH 7.8, 37°C, recombinant enzyme); Mycobacterium tuberculosis [Samala 2014b]
- 0.00359 mM for N-(3-benzamidobenzoyl)tryptophan (pH 7.8, 37°C, recombinant enzyme); Mycobacterium tuberculosis [Devi 2015]
- 0.00377 mM for N'-(4-fluorobenzylidene)-2-methylimidazo[1,2-a]pyridine-3-carbohydrazide (pH 7.8, 37°C, recombinant enzyme); Mycobacterium tuberculosis [Samala 2014b]
- 0.00443 mM for N'-(4-bromobenzylidene)-2-methylimidazo[1,2-a]pyridine-3-carbohydrazide (pH 7.8, 37°C, recombinant enzyme); Mycobacterium tuberculosis [Samala 2014b]
- 0.00445 mM for N-[3-(4-tert-butylbenzamido)benzoyl]tryptophan (pH 7.8, 37°C, recombinant enzyme); Mycobacterium tuberculosis [Devi 2015]
- 0.00486 mM for N'-benzylidene-2-methylimidazo[1,2-a]pyridine-3-carbohydrazide (pH 7.8, 37°C, recombinant enzyme); Mycobacterium tuberculosis [Samala 2014b]
- 0.00499 mM for 6-methyl-N'-(4-methylbenzoyl)imidazo[2,1-b]thiazole-5-carbohydrazide (pH 7.8, 37°C, recombinant enzyme); Mycobacterium tuberculosis [Samala 2016]
- 0.00513 mM for N'-(2,4-dichlorobenzoyl)-2-methylimidazo[1,2-a]pyridine-3-carbohydrazide (pH 7.8, 37°C, recombinant enzyme); Mycobacterium tuberculosis [Samala 2014b]
- 0.00521 mM for N-[3-(4-chlorobenzamido)benzoyl]tryptophan (pH 7.8, 37°C, recombinant enzyme); Mycobacterium tuberculosis [Devi 2015]
- 0.00531 mM for 2-methyl-N'-(4-(trifluoromethyl)benzylidene)benzo[d]imidazo[2,1-b]thiazole-3-carbohydrazide (pH 7.8, 37°C, recombinant enzyme); Mycobacterium tuberculosis [Samala 2016]
- 0.00531 mM for N'-benzoyl-6-methylimidazo[2,1-b]thiazole-5-carbohydrazide (pH 7.8, 37°C, recombinant enzyme); Mycobacterium tuberculosis [Samala 2016]
- 0.00537 mM for N'-(4-(benzyloxy)benzylidene)-2-methylimidazo[1,2-a]pyridine-3-carbohydrazide (pH 7.8, 37°C, recombinant enzyme); Mycobacterium tuberculosis [Samala 2014b]
- 0.00538 mM for N'-(cyclohexanecarbonyl)-6-methylimidazo[2,1-b]thiazole-5-carbohydrazide (pH 7.8, 37°C, recombinant enzyme); Mycobacterium tuberculosis [Samala 2016]
- 0.00561 mM for 6-methyl-N'-(3,4,5-trimethoxybenzylidene)imidazo[2,1-b]thiazole-5-carbohydrazide (pH 7.8, 37°C, recombinant enzyme); Mycobacterium tuberculosis [Samala 2016]
- 0.00562 mM for N-[3-(2-fluorobenzamido)benzoyl]tryptophan (pH 7.8, 37°C, recombinant enzyme); Mycobacterium tuberculosis [Devi 2015]
- 0.00577 mM for 2-methyl-N-phenethylimidazo[1,2-a]pyridine-3-carboxamide (pH 7.8, 37°C, recombinant enzyme); Mycobacterium tuberculosis [Samala 2014b]
- 0.00583 mM for 2-methyl-N'-(4-methylbenzoyl)benzo[d]imidazo[2,1-b]thiazole-3-carbohydrazide (pH 7.8, 37°C, recombinant enzyme); Mycobacterium tuberculosis [Samala 2016]
- 0.00583 mM for N-(4-methoxyphenyl)-6-methylimidazo[2,1-b]thiazole-5-carboxamide (pH 7.8, 37°C, recombinant enzyme); Mycobacterium tuberculosis [Samala 2016]
- 0.00587 mM for 6-(4-nitrophenylsulfonyl)-2-(5-nitrothiophene-2-carboxamido)-4,5,6,7-tetrahydrothieno[2,3-c]pyridine-3-carboxamide (pH and temperature not specified in the publication); Mycobacterium tuberculosis [Samala 2014a]
- 0.00587 mM for [5-[(3-carbamoyl-6-[4-[hydroxy(oxo)azaniumyl]benzene-1-sulfonyl]-4,5,6,7-tetrahydrothieno[2,3-c]pyridin-2-yl)carbamoyl]thiophen-2-yl](hydroxy)oxoammonium (pH and temperature not specified in the publication); Mycobacterium tuberculosis [Suresh 2020]
- 0.00597 mM for (3Z)-3-[2-[3-([(E)-[(4-methoxyphenyl)methylidene]amino]oxy)prop-1-en-2-yl]hydrazinylidene]-1,3-dihydro-2H-indol-2-one (pH 7.8, 37°C); Mycobacterium tuberculosis [Devi 2014]
- 0.00628 mM for 6-(4-chlorophenylcarbamothioyl)-2-(5-nitrothiophene-2-carboxamido)-4,5,6,7-tetrahydrothieno[2,3-c]pyridine-3-carboxamide (pH and temperature not specified in the publication); Mycobacterium tuberculosis [Samala 2014a]
- 0.00637 mM for N'-(4-methoxybenzylidene)-2-methylimidazo[1,2-a]pyridine-3-carbohydrazide (pH 7.8, 37°C, recombinant enzyme); Mycobacterium tuberculosis [Samala 2014b]
- 0.00648 mM for N'-(3,5-dinitrobenzoyl)-2-methylimidazo[1,2-a]pyridine-3-carbohydrazide (pH 7.8, 37°C, recombinant enzyme); Mycobacterium tuberculosis [Samala 2014b]
- 0.00663 mM for N-[2-(4-methylbenzamido)benzoyl]tryptophan (pH and temperature not specified in the publication); Mycobacterium tuberculosis [Suresh 2020]
- 0.00682 mM for N-[3-([[(furan-2-yl)oxy]carbonyl]amino)benzoyl]tryptophan (pH 7.8, 37°C, recombinant enzyme); Mycobacterium tuberculosis [Devi 2015]
- 0.00695 mM for N-(4-bromophenyl)-2-methylimidazo[1,2-a]pyridine-3-carboxamide (pH 7.8, 37°C, recombinant enzyme); Mycobacterium tuberculosis [Samala 2014b]
- 0.00701 mM for 2-methyl-N-(3-(trifluoromethyl)phenyl)imidazo[1,2-a]pyridine-3-carboxamide (pH 7.8, 37°C, recombinant enzyme); Mycobacterium tuberculosis [Samala 2014b]
- 0.00705 mM for 2-methyl-N'-(3,4,5-trimethoxybenzylidene)imidazo[1,2-a]pyridine-3-carbohydrazide (pH 7.8, 37°C, recombinant enzyme); Mycobacterium tuberculosis [Samala 2014b]
- 0.00714 mM for N-[3-[(cyclopentanecarbonyl)amino]benzoyl]tryptophan (pH 7.8, 37°C, recombinant enzyme); Mycobacterium tuberculosis [Devi 2015]
- 0.00722 mM for 2-methyl-N'-(4-phenoxybenzoyl)imidazo[1,2-a]pyridine-3-carbohydrazide (pH 7.8, 37°C, recombinant enzyme); Mycobacterium tuberculosis [Samala 2014b]
- 0.00746 mM for 2-methyl-N'-(4-methylbenzylidene)imidazo[1,2-a]pyridine-3-carbohydrazide (pH 7.8, 37°C, recombinant enzyme); Mycobacterium tuberculosis [Samala 2014b]
- 0.00749 mM for N'-(4-hydroxybenzylidene)-2-methylimidazo[1,2-a]pyridine-3-carbohydrazide (pH 7.8, 37°C, recombinant enzyme); Mycobacterium tuberculosis [Samala 2014b]
- 0.00767 mM for ethyl 2-[[(2,4,6-trioxotetrahydropyrimidin-5(2H)-ylidene)methyl]amino]-1,3-benzothiazole-6-carboxylate (pH 7.8, 37°C); Mycobacterium tuberculosis [Devi 2014]
- 0.0077 mM for N'-(cyclohexanecarbonyl)-2-methylimidazo[1,2-a]pyridine-3-carbohydrazide (pH 7.8, 37°C, recombinant enzyme); Mycobacterium tuberculosis [Samala 2014b]
- 0.00774 mM for N-[3-[(cyclohexanecarbonyl)amino]benzoyl]tryptophan (pH 7.8, 37°C, recombinant enzyme); Mycobacterium tuberculosis [Devi 2015]
- 0.00818 mM for 2-methyl-N'-(4-(trifluoromethyl)benzylidene)imidazo[1,2-a]pyridine-3-carbohydrazide (pH 7.8, 37°C, recombinant enzyme); Mycobacterium tuberculosis [Samala 2014b]
- 0.00821 mM for N'-(2-methoxybenzoyl)-2-methylimidazo[1,2-a]pyridine-3-carbohydrazide (pH 7.8, 37°C, recombinant enzyme); Mycobacterium tuberculosis [Samala 2014b]
- 0.00852 mM for N-[3-[2-(trifluoromethyl)benzamido]benzoyl]tryptophan (pH 7.8, 37°C, recombinant enzyme); Mycobacterium tuberculosis [Devi 2015]
- 0.00892 mM for (3E)-3-[2-[(cyclohexylamino)(oxo)acetyl]hydrazinylidene]-N-[(4-methoxyphenyl)methyl]butanamide (pH 7.8, 37°C); Mycobacterium tuberculosis [Devi 2014]
- 0.00893 mM for N'-(furan-2-carbonyl)-2-methylimidazo[1,2-a]pyridine-3-carbohydrazide (pH 7.8, 37°C, recombinant enzyme); Mycobacterium tuberculosis [Samala 2014b]
- 0.00911 mM for 6-(4-nitrophenylcarbamothioyl)-2-(5-nitrothiophene-2-carboxamido)-4,5,6,7-tetrahydrothieno[2,3-c]pyridine-3-carboxamide (pH and temperature not specified in the publication); Mycobacterium tuberculosis [Samala 2014a]
- 0.0092 mM for 2-methyl-N'-(3-nitrobenzoyl)imidazo[1,2-a]pyridine-3-carbohydrazide (pH 7.8, 37°C, recombinant enzyme); Mycobacterium tuberculosis [Samala 2014b]
- 0.0093 mM for N-[3-[(thiophene-2-carbonyl)amino]benzoyl]tryptophan (pH 7.8, 37°C, recombinant enzyme); Mycobacterium tuberculosis [Devi 2015]
- 0.00954 mM for N-[3-(4-nitrobenzamido)benzoyl]tryptophan (pH 7.8, 37°C, recombinant enzyme); Mycobacterium tuberculosis [Devi 2015]
- 0.00968 mM for 6-(4-nitrophenylcarbamoyl)-2-(5-nitrothiophene-2-carboxamido)-4,5,6,7-tetrahydrothieno[2,3-c]pyridine-3-carboxamide (pH and temperature not specified in the publication); Mycobacterium tuberculosis [Samala 2014a]
- 0.01006 mM for N-[3-(2-chlorobenzamido)benzoyl]tryptophan (pH 7.8, 37°C, recombinant enzyme); Mycobacterium tuberculosis [Devi 2015]
- 0.01016 mM for 6-(4-fluorophenylcarbamothioyl)-2-(5-nitrothiophene-2-carboxamido)-4,5,6,7-tetrahydrothieno[2,3-c]pyridine-3-carboxamide (pH and temperature not specified in the publication); Mycobacterium tuberculosis [Samala 2014a]
- 0.01022 mM for 6-(4-chlorophenylcarbamoyl)-2-(5-nitrothiophene-2-carboxamido)-4,5,6,7-tetrahydrothieno[2,3-c]pyridine-3-carboxamide (pH and temperature not specified in the publication); Mycobacterium tuberculosis [Samala 2014a]
- 0.01068 mM for N-[3-[(pyrazine-2-carbonyl)amino]benzoyl]tryptophan (pH 7.8, 37°C, recombinant enzyme); Mycobacterium tuberculosis [Devi 2015]
- 0.01087 mM for N-[3-(3-chlorobenzamido)benzoyl]tryptophan (pH 7.8, 37°C, recombinant enzyme); Mycobacterium tuberculosis [Devi 2015]
- 0.01172 mM for 6-(4-fluorophenylsulfonyl)-2-(5-nitrothiophene-2-carboxamido)-4,5,6,7-tetrahydrothieno[2,3-c]pyridine-3-carboxamide (pH and temperature not specified in the publication); Mycobacterium tuberculosis [Samala 2014a]
- 0.01283 mM for 2-methyl-N-phenylimidazo[1,2-a]pyridine-3-carboxamide (pH 7.8, 37°C, recombinant enzyme); Mycobacterium tuberculosis [Samala 2014b]
- 0.01324 mM for 6-(benzylcarbamothioyl)-2-(5-nitrothiophene-2-carboxamido)-4,5,6,7-tetrahydrothieno[2,3-c]pyridine-3-carboxamide (pH and temperature not specified in the publication); Mycobacterium tuberculosis [Samala 2014a]
- 0.01408 mM for 6-(benzylcarbamoyl)-2-(5-nitrofuran-2-carboxamido)-4,5,6,7-tetrahydrothieno[2,3-c]pyridine-3-carboxamide (pH and temperature not specified in the publication); Mycobacterium tuberculosis [Samala 2014a]
- 0.01422 mM for 6-(4-bromophenylsulfonyl)-2-(5-nitrothiophene-2-carboxamido)-4,5,6,7-tetrahydrothieno[2,3-c]pyridine-3-carboxamide (pH and temperature not specified in the publication); Mycobacterium tuberculosis [Samala 2014a]
- 0.0145 mM for 6-(4-methoxyphenylcarbamoyl)-2-(5-nitrothiophene-2-carboxamido)-4,5,6,7-tetrahydrothieno[2,3-c]pyridine-3-carboxamide (pH and temperature not specified in the publication); Mycobacterium tuberculosis [Samala 2014a]
- 0.01506 mM for 6-(4-methoxyphenylcarbamoyl)-2-(5-nitrofuran-2-carboxamido)-4,5,6,7-tetrahydrothieno[2,3-c]pyridine-3-carboxamide (pH and temperature not specified in the publication); Mycobacterium tuberculosis [Samala 2014a]
- 0.01563 mM for N-[3-[2-(4-methoxyphenyl)acetamido]benzoyl]tryptophan (pH 7.8, 37°C, recombinant enzyme); Mycobacterium tuberculosis [Devi 2015]
- 0.01702 mM for 6-(benzylcarbamothioyl)-2-(5-nitrofuran-2-carboxamido)-4,5,6,7-tetrahydrothieno[2,3-c]pyridine-3-carboxamide (pH and temperature not specified in the publication); Mycobacterium tuberculosis [Samala 2014a]
- 0.01756 mM for 6-(4-fluorophenylsulfonyl)-2-(5-nitrofuran-2-carboxamido)-4,5,6,7-tetrahydrothieno[2,3-c]pyridine-3-carboxamide (pH and temperature not specified in the publication); Mycobacterium tuberculosis [Samala 2014a]
- 0.01816 mM for 6-(benzylcarbamoyl)-2-(5-nitrothiophene-2-carboxamido)-4,5,6,7-tetrahydrothieno[2,3-c]pyridine-3-carboxamide (pH and temperature not specified in the publication); Mycobacterium tuberculosis [Samala 2014a]
- 0.01872 mM for 2-(5-nitrofuran-2-carboxamido)-6-(4-nitrophenylcarbamothioyl)-4,5,6,7-tetrahydrothieno[2,3-c]pyridine-3-carboxamide (pH and temperature not specified in the publication); Mycobacterium tuberculosis [Samala 2014a]
- 0.01905 mM for 6-(4-methoxyphenylsulfonyl)-2-(5-nitrothiophene-2-carboxamido)-4,5,6,7-tetrahydrothieno[2,3-c]pyridine-3-carboxamide (pH and temperature not specified in the publication); Mycobacterium tuberculosis [Samala 2014a]
- 0.01916 mM for 6-(4-chlorophenylcarbamothioyl)-2-(5-nitrofuran-2-carboxamido)-4,5,6,7-tetrahydrothieno[2,3-c]pyridine-3-carboxamide (pH and temperature not specified in the publication); Mycobacterium tuberculosis [Samala 2014a]
- 0.01979 mM for 6-(4-nitrophenylcarbamoyl)-2-(5-nitrofuran-2-carboxamido)-4,5,6,7-tetrahydrothieno[2,3-c]pyridine-3-carboxamide (pH and temperature not specified in the publication); Mycobacterium tuberculosis [Samala 2014a]
- 0.02033 mM for 6-(4-methoxyphenylsulfonyl)-2-(5-nitrofuran-2-arboxamido)-4,5,6,7-tetrahydrothieno[2,3-c]pyridine-3-carboxamide (pH and temperature not specified in the publication); Mycobacterium tuberculosis [Samala 2014a]
- 0.02086 mM for 6-(4-fluorophenylcarbamothioyl)-2-(5-nitrofuran-2-carboxamido)-4,5,6,7-tetrahydrothieno[2,3-c]pyridine-3-carboxamide (pH and temperature not specified in the publication); Mycobacterium tuberculosis [Samala 2014a]
- 0.0214 mM for 1-benzoyl-N-(4-nitrophenyl)-3-phenyl-1,4,6,7-tetrahydro-5H-pyrazolo[4,3-c]pyridine-5-carboxamide (pH and temperature not specified in the publication); Mycobacterium tuberculosis [Suresh 2020]
- 0.0218 mM for 1-benzoyl-N-(4-nitrophenyl)-3-phenyl-1,4,6,7-tetrahydro-5H-pyrazolo[4,3-c]pyridine-5-carboxamide (pH and temperature not specified in the publication); Mycobacterium tuberculosis [Suresh 2020]
- 0.0218 mM for 1-benzoyl-N-(4-nitrophenyl)-3-phenyl-6,7-dihydro-1Hpyrazolo[4,3-c]pyridine-5(4H)-carboxamide (pH and temperature not specified in the publication); Mycobacterium tuberculosis [Samala 2013]
- 0.02244 mM for 4-(2-[3-[(1E,3E)-hexa-1,3,5-trien-1-yl]phenyl]hydrazinyl)-4-oxobutanoic acid (pH and temperature not specified in the publication); Mycobacterium tuberculosis [Suresh 2020]
- 0.02244 mM for methyl 6-amino-4-(benzyloxy)-1H-indole-2-carboxylate (pH and temperature not specified in the publication); Mycobacterium tuberculosis [Yang 2011, Suresh 2020]
- 0.02472 mM for [4-[2-(3,4-dihydroxyphenyl)-4-phenyl-1H-imidazol-5-yl]phenyl](phenyl)methanone (pH 7.8, 37°C); Mycobacterium tuberculosis [Devi 2014]
- 0.025 mM for 2-(5-nitrofuran-2-carboxamido)-6-(4-nitrophenylsulfonyl)-4,5,6,7-tetrahydrothieno[2,3-c]pyridine-3-carboxamide (above, pH and temperature not specified in the publication); Mycobacterium tuberculosis [Samala 2014a]
- 0.025 mM for 2-methyl-N'-(4-nitrobenzylidene)imidazo[1,2-a]pyridine-3-carbohydrazide (above, pH 7.8, 37°C, recombinant enzyme); Mycobacterium tuberculosis [Samala 2014b]
- 0.025 mM for 2-methyl-N-(pyridin-2-yl)imidazo[1,2-a]pyridine-3-carboxamide (above, pH 7.8, 37°C, recombinant enzyme); Mycobacterium tuberculosis [Samala 2014b]
- 0.025 mM for 6-(4-acetylphenylsulfonyl)-2-(5-nitrofuran-2-carboxamido)-4,5,6,7-tetrahydrothieno[2,3-c]pyridine-3-carboxamide (above, pH and temperature not specified in the publication); Mycobacterium tuberculosis [Samala 2014a]
- 0.025 mM for 6-(4-acetylphenylsulfonyl)-2-(5-nitrothiophene-2-carboxamido)-4,5,6,7-tetrahydrothieno[2,3-c]pyridine-3-carboxamide (above, pH and temperature not specified in the publication); Mycobacterium tuberculosis [Samala 2014a]
- 0.025 mM for 6-(4-bromophenylsulfonyl)-2-(5-nitrofuran-2-carboxamido)-4,5,6,7-tetrahydrothieno[2,3-c]pyridine-3-carboxamide (above, pH and temperature not specified in the publication); Mycobacterium tuberculosis [Samala 2014a]
- 0.025 mM for 6-(4-chlorophenylcarbamoyl)-2-(5-nitrofuran-2-carboxamido)-4,5,6,7-tetrahydrothieno[2,3-c]pyridine-3-carboxamide (above, pH and temperature not specified in the publication); Mycobacterium tuberculosis [Samala 2014a]
- 0.025 mM for ethambutol (above, pH 7.8, 37°C, recombinant enzyme); Mycobacterium tuberculosis [Samala 2014b, Samala 2016]
- 0.025 mM for isoniazid (above, pH 7.8, 37°C, recombinant enzyme); Mycobacterium tuberculosis [Samala 2014b, Samala 2016]
- 0.025 mM for N-(4-ethoxyphenyl)-2-methylimidazo[1,2-a]pyridine-3-carboxamide (above, pH 7.8, 37°C, recombinant enzyme); Mycobacterium tuberculosis [Samala 2014b]
- 0.02633 mM for N'-([[5-(4-hydroxyphenyl)-4-methyl-4H-1,2,4-triazol-3-yl]sulfanyl]acetyl)pyridine-4-carbohydrazide (pH 7.8, 37°C); Mycobacterium tuberculosis [Devi 2014]
- 0.0382 mM for 1-benzoyl-N-(naphthalen-1-yl)-3-phenyl-6,7-dihydro-1Hpyrazolo[4,3-c]pyridine-5(4H)-carboxamide (pH and temperature not specified in the publication); Mycobacterium tuberculosis [Samala 2013]
- 0.0386 mM for (5-(4-fluorophenylsulfonyl)-3-phenyl-4,5,6,7-tetrahydro-1H-pyrazolo[4,3-c]pyridin-1-yl)(phenyl)methanone (pH and temperature not specified in the publication); Mycobacterium tuberculosis [Samala 2013]
- 0.03878 mM for N-[2-(cyclohexylamino)-1-(3,4-dihydroxyphenyl)-2-oxoethyl]-2-([2-[(5-methyl-1,2-oxazol-3-yl)amino]-2-oxoethyl]sulfanyl)-N-phenylacetamide (pH 7.8, 37°C); Mycobacterium tuberculosis [Devi 2014]
- 0.0391 mM for 1-(4-(1-benzoyl-3-phenyl-6,7-dihydro-1H-pyrazolo[4,3-c]pyridin-5(4H)-ylsulfonyl)phenyl)ethanone (pH and temperature not specified in the publication); Mycobacterium tuberculosis [Samala 2013]
- 0.06564 mM for [2-[(E)-2-(2H-1,3-benzodioxol-5-yl)ethenyl]-1H-benzimidazol-6-yl](phenyl)methanone (pH and temperature not specified in the publication); Mycobacterium tuberculosis [Suresh 2020]
- 0.0821 mM for 1-benzoyl-N-(4-bromophenyl)-3-phenyl-6,7-dihydro-1Hpyrazolo[4,3-c]pyridine-5(4H)-carboxamide (pH and temperature not specified in the publication); Mycobacterium tuberculosis [Samala 2013]
- 0.1 mM for 1-benzoyl-N-(4-bromophenyl)-3-phenyl-1,4,6,7-tetrahydro-5H-pyrazolo[4,3-c]pyridine-5-carboxamide (pH and temperature not specified in the publication); Mycobacterium tuberculosis [Suresh 2020]
- 0.2507 mM for actinomycin D (pH and temperature not specified in the publication); Mycobacterium tuberculosis [Yang 2011, Samala 2013]
- 0.3984 mM for nafronyl oxalate (pH and temperature not specified in the publication); Mycobacterium tuberculosis [Yang 2011]
- 120 mM for 5-tert-butyl-N-[1-(2-methylbenzyl)-1H-pyrazol-4-yl]-4,5,6,7-tetrahydro-1,2-benzisoxazole-3-carboxamide; Mycobacterium tuberculosis [Velaparthi 2008]
- 130 mM for 5-tert-butyl-N-[1-(2,4-difluorobenzyl)-1H-pyrazol-4-yl]-4,5,6,7-tetrahydro-1,2-benzisoxazole-3-carboxamide; Mycobacterium tuberculosis [Velaparthi 2008]
- 140 mM for 5-tert-butyl-N-(1-[4-[(2-phenylethyl)carbamoyl]benzyl]-1H-pyrazol-4-yl)-4,5,6,7-tetrahydro-1,2-benzisoxazole-3-carboxamide; Mycobacterium tuberculosis [Velaparthi 2008]
- 140 mM for 5-tert-butyl-N-[1-(4-chlorobenzyl)-1H-pyrazol-4-yl]-4,5,6,7-tetrahydro-1,2-benzisoxazole-3-carboxamide; Mycobacterium tuberculosis [Velaparthi 2008]
- 140 mM for N-[1-(2-bromobenzyl)-1H-pyrazol-4-yl]-5-tert-butyl-4,5,6,7-tetrahydro-1,2-benzisoxazole-3-carboxamide; Mycobacterium tuberculosis [Velaparthi 2008]
- 150 mM for 5-tert-butyl-N-[1-(4-fluorobenzyl)-1H-pyrazol-4-yl]-4,5,6,7-tetrahydro-1,2-benzisoxazole-3-carboxamide; Mycobacterium tuberculosis [Velaparthi 2008]
- 160 mM for 5-tert-butyl-N-[1-(2-iodobenzyl)-1H-pyrazol-4-yl]-4,5,6,7-tetrahydro-1,2-benzisoxazole-3-carboxamide; Mycobacterium tuberculosis [Velaparthi 2008]
- 160 mM for methyl 4-[(4-[[(5-tert-butyl-4,5,6,7-tetrahydro-1,2-benzisoxazol-3-yl)carbonyl]amino]-1H-pyrazol-1-yl)methyl]benzoate; Mycobacterium tuberculosis [Velaparthi 2008]
- 210 mM for N-[1-[4-(benzylcarbamoyl)benzyl]-1H-pyrazol-4-yl]-5-tert-butyl-4,5,6,7-tetrahydro-1,2-benzisoxazole-3-carboxamide; Mycobacterium tuberculosis [Velaparthi 2008]
- 250 mM for tert-butyl 4-[(4-[[(5-tert-butyl-4,5,6,7-tetrahydro-1,2-benzisoxazol-3-yl)carbonyl]amino]-1H-pyrazol-1-yl)methyl]benzoate; Mycobacterium tuberculosis [Velaparthi 2008]
- 460 mM for 4-[(4-[[(5-tert-butyl-4,5,6,7-tetrahydro-1,2-benzisoxazol-3-yl)carbonyl]amino]-1H-pyrazol-1-yl)methyl]benzoic acid; Mycobacterium tuberculosis [Velaparthi 2008]
- 61000 mM for 5-tert-butyl-N-1H-pyrazol-4-yl-4,5,6,7-tetrahydro-1,2-benzisoxazole-3-carboxamide; Mycobacterium tuberculosis [Velaparthi 2008]
- 7130 mM for 5-tert-butyl-N-[4-carbamoyl-3-(4-methoxybenzyl)isoxazol-5-yl]-4,5,6,7-tetrahydro-1,2-benzisoxazole-3-carboxamide; Mycobacterium tuberculosis [Velaparthi 2008]
- 90 mM for 5-tert-butyl-N-[1-(naphthalen-2-ylmethyl)-1H-pyrazol-4-yl]-4,5,6,7-tetrahydro-1,2-benzisoxazole-3-carboxamide; Mycobacterium tuberculosis [Velaparthi 2008]
- 97 mM for N-(1-benzyl-1H-pyrazol-4-yl)-5-tert-butyl-4,5,6,7-tetrahydro-1,2-benzisoxazole-3-carboxamide; Mycobacterium tuberculosis [Velaparthi 2008]

KM:
- 0.04 mM for beta-Alanine; Brucella abortus [Ginoza 1955]
- 0.044 mM for (R)-pantoate (25°C, pH 8.0); Lotus japonicus [Genschel 1999]
- 0.056 mM for beta-Alanine; Escherichia coli [Miyatake 1973]
- 0.063 mM for (R)-pantoate; Escherichia coli [von Delft 2001]
- 0.063 mM for D-pantoate; Escherichia coli [Miyatake 1979, Miyatake 1978]
- 0.063 mM for D-pantoate (beta-alanine); Escherichia coli [Miyatake 1975]
- 0.09 mM for beta-Alanine (25°C, pH 7.8, mutant enzyme K160C); Mycobacterium tuberculosis [Zheng 2004]
- 0.091 mM for ATP; Escherichia coli [Miyatake 1975]
- 0.1 mM for ATP; Escherichia coli [Miyatake 1979, Miyatake 1978, von Delft 2001]
- 0.12 mM for (R)-pantoate; Escherichia coli [Miyatake 1975, Miyatake 1973]
- 0.13 mM for D-pantoate (25°C, pH 7.8); Mycobacterium tuberculosis [Zheng 2001]
- 0.15 mM for beta-Alanine; Escherichia coli [Miyatake 1979, Miyatake 1978, von Delft 2001]
- 0.27 mM for beta-Alanine (25°C, pH 7.8, wild-type enzyme); Mycobacterium tuberculosis [Zheng 2004]
- 0.3 mM for beta-Alanine (25°C, pH 7.8, mutant enzyme Q164A); Mycobacterium tuberculosis [Zheng 2004]
- 0.31 mM for beta-Alanine (25°C); Escherichia coli [Tuck 2006]
- 0.41 mM for (R)-pantoate; Mycobacterium tuberculosis [White 2007]
- 0.44 mM for beta-Alanine (25°C, pH 8.0, at 20 mM pantoate); Lotus japonicus [Genschel 1999]
- 0.8 mM for beta-Alanine (25°C, pH 7.8); Mycobacterium tuberculosis [Zheng 2001]
- 0.98 mM for beta-Alanine (25°C, pH 8.0, at 0.5 mM pantoate); Lotus japonicus [Genschel 1999]
- 1.45 mM for (R)-pantoate (25°C); Escherichia coli [Tuck 2006]
- 1.75 mM for ATP (25°C); Escherichia coli [Tuck 2006]
- 2.6 mM for ATP (25°C, pH 7.8); Mycobacterium tuberculosis [Zheng 2001]
- 50 mM for (R)-pantoate; Brucella abortus [Ginoza 1955]

Enzyme: EC 6.3.2.1: pantoate-beta-alanine ligase (AMP-forming).

References:
[Miyatake 1979] Miyatake, K.; Nakano, Y.; Kitaoka, S. Pantothenate synthetase from Escherichia coli [D-pantoate:beta-alanine ligase (AMP-forming), EC 6.3.2.1] (1979), Methods Enzymol., 62, 215-219.
[Miyatake 1978] Miyatake, K.; Nakano, Y.; Kitaoka, S. Enzymological properties of pantothenate synthetase from Escherichia coli B (1978), J. Nutr. Sci. Vitaminol., 24, 243-253.
[Miyatake 1975] Miyatake, K.; Nakano, Y.; Kitaoka, S. Some properties of pantothenate synthetase partially purified from Escherichia coli B (1975), Bull. Univ. Osaka Prefect, 27, 57-67.
[Miyatake 1973] Miyatake, K.; Nakano, Y.; Kitaoka, S. Isotopic determination and optimum reaction conditions of pantothenic acid synthetase (1973), Agric. Biol. Chem., 37, 1205-1207.
[Ginoza 1955] Ginoza, H.S.; Altenbern, R.A. The pantothenate-synthesizing enzyme in cell-free extracts of Brucella abortus, strain 19 (1955), Arch. Biochem. Biophys., 56, 537-541.
[Genschel 1999] Genschel, U.; Powell, C.A.; Abell, C.; Smith, A.G. The final step of pantothenate biosynthesis in higher plants: cloning and characterization of pantothenate synthetase from Lotus japonicus and Oryza sativum (rice) (1999), Biochem. J., 341, 669-678.
[Zheng 2001] Zheng, R.; Blanchard, J.S. Steady-state and pre-steady-state kinetic analysis of Mycobacterium tuberculosis pantothenate synthetase (2001), Biochemistry, 40, 12904-12912.
[von Delft 2001] von Delft, F.; Lewendon, A.; Dhanaraj, V.; Blundell, T.L.; Abell, C.; Smith, A.G. The crystal structure of E. coli pantothenate synthetase confirms it as a member of the cytidylyltransferase superfamily (2001), Structure, 9, 439-450.
[Zheng 2004] Zheng, R.; Dam, T.K.; Brewer, C.F.; Blanchard, J.S. Active site residues in Mycobacterium tuberculosis pantothenate synthetase required in the formation and stabilization of the adenylate intermediate (2004), Biochemistry, 43, 7171-7178.
[White 2007] White, E.L.; Southworth, K.; Ross, L.; Cooley, S.; Gill, R.B.; Sosa, M.I.; Manouvakhova, A.; Rasmussen, L.; Goulding, C.; Eisenberg, D.; Fletcher, T.M. A novel inhibitor of Mycobacterium tuberculosis pantothenate synthetase (2007), J. Biomol. Screen., 12, 100-105.
[Tuck 2006] Tuck, K.L.; Saldanha, S.A.; Birch, L.M.; Smith, A.G.; Abell, C. The design and synthesis of inhibitors of pantothenate synthetase (2006), Org. Biomol. Chem., 4, 3598-3610.
[Velaparthi 2008] Velaparthi, S.; Brunsteiner, M.; Uddin, R.; Wan, B.; Franzblau, S.G.; Petukhov, P.A. 5-tert-butyl-N-pyrazol-4-yl-4,5,6,7-tetrahydrobenzo[d]isoxazole-3-carboxamide derivatives as novel potent inhibitors of Mycobacterium tuberculosis pantothenate synthetase: initiating a quest for new antitubercular drugs (2008), J. Med. Chem., 51, 1999-2002.
[Yang 2011] Yang, Y.; Gao, P.; Liu, Y.; Ji, X.; Gan, M.; Guan, Y.; Hao, X.; Li, Z.; Xiao, C. A discovery of novel Mycobacterium tuberculosis pantothenate synthetase inhibitors based on the molecular mechanism of actinomycin D inhibition (2011), Bioorg. Med. Chem. Lett., 21, 3943-3946.
[Samala 2014a] Samala, G.; Devi, P.; Nallangi, R.; Sridevi, J.; Saxena, S.; Yogeeswari, P.; Sriram, D. Development of novel tetrahydrothieno[2,3-c]pyridine-3-carboxamide based Mycobacterium tuberculosis pantothenate synthetase inhibitors: molecular hybridization from known antimycobacterial leads (2014), Bioorg. Med. Chem., 22, 1938-1947.
[Samala 2013] Samala, G.; Devi, P.B.; Nallangi, R.; Yogeeswari, P.; Sriram, D. Development of 3-phenyl-4,5,6,7-tetrahydro-1H-pyrazolo[4,3-c]pyridine derivatives as novel Mycobacterium tuberculosis pantothenate synthetase inhibitors (2013), Eur. J. Med. Chem., 69, 356-364.
[Samala 2014b] Samala, G.; Nallangi, R.; Devi, P.B.; Saxena, S.; Yadav, R.; Sridevi, J.P.; Yogeeswari, P.; Sriram, D. Identification and development of 2-methylimidazo[1,2-a]pyridine-3-carboxamides as Mycobacterium tuberculosis pantothenate synthetase inhibitors (2014), Bioorg. Med. Chem., 22, 4223-4232 .
[Samala 2016] Samala, G.; Devi, P.B.; Saxena, S.; Meda, N.; Yogeeswari, P.; Sriram, D. Design, synthesis and biological evaluation of imidazo[2,1-b]thiazole and benzo[d]imidazo[2,1-b]thiazole derivatives as Mycobacterium tuberculosis pantothenate synthetase inhibitors (2016), Bioorg. Med. Chem., 24, 1298-1307 .
[Devi 2014] Devi, P.B.; Samala, G.; Sridevi, J.P.; Saxena, S.; Alvala, M.; Salina, E.G.; Sriram, D.; Yogeeswari, P. Structure-guided design of thiazolidine derivatives as Mycobacterium tuberculosis pantothenate synthetase inhibitors (2014), ChemMedChem, 9, 2538-2547 .
[Devi 2015] Devi, P.B.; Jogula, S.; Reddy, A.P.; Saxena, S.; Sridevi, J.P.; Sriram, D.; Yogeeswari, P. Design of novel Mycobacterium tuberculosis pantothenate synthetase inhibitors virtual screening, synthesis and in vitro biological activities (2015), Mol. Inform., 34, 147-159 .
[Suresh 2020] Suresh, A.; Srinivasarao, S.; Khetmalis, Y.M.; Nizalapur, S.; Sankaranarayanan, M.; Gowri Chandra Sekhar, K.V. Inhibitors of pantothenate synthetase of Mycobacterium tuberculosis - a medicinal chemist perspective (2020), RSC Adv., 10, 37098-37115.